SEC16A (Homo sapiens): relations recorded in Comparative Toxicogenomics Database
Gene-to-gene relations here were derived automatically, often by joining two papers through a shared chemical. They need not mean that one gene acts on the other.

SEC16A has its expression controlled by ESR1 [PMID 15223131]; INS [PMID 28628672].
SEC16A has its state changed by OGA.
SEC16A is affected by 17beta-estradiol [PMID 15223131, 32145629]; 3-isobutyl-1-methyl-7H-xanthine [PMID 28628672]; Aflatoxin B2 alpha [PMID 30157460]; Bisphenol B [PMID 34186270]; Delta(9)-tetrahydrocannabinol [PMID 18454173]; FR900359 [PMID 37730182]; N,N,N',N'-tetrakis(2-pyridylmethyl)ethylenediamine [PMID 12756304]; Selenium [PMID 19244175]; Vitamin E [PMID 19244175]; acrolein [PMID 32699268]; aflatoxin B1 [PMID 27153756, 30157460]; all-trans-retinoic acid [PMID 15498508]; alpha-pinene [PMID 32699268]; benzene [PMID 19162166]; benzo[a]pyrene diol epoxide I [PMID 19150397]; benzo[e]pyrene [PMID 30157460]; bisphenol A [PMID 15223131, 32145629, 34186270]; bisphenol F [PMID 28628672, 34186270]; cadmium atom [PMID 35301059]; caffeine [PMID 35688186]; cisplatin [PMID 27594783]; copper(II) sulfate [PMID 19549813]; coumarin [PMID 35688186]; cyclosporin A [PMID 25562108, 27989131]; dexamethasone [PMID 28628672].
SEC16A is affected by dicrotophos [PMID 28302478]; doxorubicin [PMID 29803840]; enzyme inhibitor [PMID 23301498]; gold molecular entity [PMID 34973136]; indometacin [PMID 28628672]; ivermectin [PMID 32959892]; leflunomide [PMID 28988120]; methapyrilene [PMID 30157460]; ozone [PMID 32699268]; paracetamol [PMID 21420995]; phenobarbital [PMID 35881160]; potassium dichromate [PMID 23718831]; ribonucleotide; sunitinib [PMID 31533062]; tamibarotene [PMID 15498508]; valproic acid [PMID 25979313, 29154799]; volatile organic compound [PMID 32699268].